The Anionophoric Marine Alkaloid Tambjamine (AMAT) Family (TC 2.B.29)

Transporter Classification Database family. Class 2: Electrochemical Potential-driven Transporters; subclass 2.B: Nonribosomally synthesized porters.

Anionophoric Marine Alkaloid Tambjamine (AMAT) Family The tambjamine alkaloids and related synthetic analogs are potent transmembrane anion tranporters promoting bicarbonate/chloride exchange in model phospholipid liposomes and discharging pH gradients in living cells (Iglesias Hernández et al. 2012). Ten synthetic analogs of tambjamines, bearing aromatic enamine moieties, have been synthesized (Hernando et al. 2014). These compounds proved to be highly efficient transmembrane anion transporters in liposomes. Changes in the electronic nature of the substituents of the aromatic enamine or the alkoxy group of the central pyrrole group did not affect this anionophore activity. These compounds trigger apoptosis in several cancer cell lines with IC50 values in the low micromolar range. They also modify the intracellular pH, inducing the basification of acidic organelles (Hernando et al. 2014).

Soto-Cerrato et al. 2015 used two potent anionophore analogues of tambjamines to study the effects induced by these compounds at the cellular level. They showed that active anionophores, capable of facilitating the transmembrane transport of chloride and bicarbonate in model phospholipid liposomes, induce acidification of the cytosol and hyperpolarization of plasma cell membranes, the combined effects of which can be used against cancer stem cells (Soto-Cerrato et al. 2015).

The transmembrane anion transport activity of a series of synthetic molecules, based on the structure of tambjamine alkaloids, can be tuned by varying the lipophilicity of the receptor, with carriers within a certain log P value (n-octanol/water partition coefficient) range performing best (Saggiomo et al. 2012). These compounds transport Cl-, OH- and HCO3-, probably using an antiport mechanism; see Figure 10 in Gale et al. 2017 for the structures of effective derivatives.

Tambjamine-based anionophores 118 and 119.

Indole-tambjamine analogues 120 and 121.